RHEA:54620: eicosanoyl-CoA + 2-oxoglutarate + O2 = 2-hydroxyeicosanoyl-CoA + succinate + CO2

Left side:
- eicosanoyl-CoA [icosanoyl-CoA(4−)]: CHEBI:57380; formula C41H70N7O17P3S, charge -4; SMILES CCCCCCCCCCCCCCCCCCCC(=O)SCCNC(=O)CCNC(=O)[C@H](O)C(C)(C)COP(=O)([O-])OP(=O)([O-])OC[C@H]1O[C@@H](n2cnc3c(N)ncnc32)[C@H](O)[C@@H]1OP(=O)([O-])[O-]
- 2-oxoglutarate [2-oxoglutarate(2−)]: CHEBI:16810; formula C5H4O5, charge -2; SMILES O=C([O-])CCC(=O)C(=O)[O-]
- O2 [dioxygen]: CHEBI:15379; formula O2, charge 0; SMILES O=O
Right side:
- 2-hydroxyeicosanoyl-CoA [2-hydroxyicosanoyl-CoA(4−)]: CHEBI:138298; formula C41H70N7O18P3S, charge -4; SMILES CCCCCCCCCCCCCCCCCCC(O)C(=O)SCCNC(=O)CCNC(=O)[C@H](O)C(C)(C)COP(=O)([O-])OP(=O)([O-])OC[C@H]1O[C@@H](n2cnc3c(N)ncnc32)[C@H](O)[C@@H]1OP(=O)([O-])[O-]
- succinate [succinate(2−)]: CHEBI:30031; formula C4H4O4, charge -2; SMILES O=C([O-])CCC(=O)[O-]
- CO2 [carbon dioxide]: CHEBI:16526; formula CO2, charge 0; SMILES O=C=O
Reaction SMILES (left to right): CCCCCCCCCCCCCCCCCCCC(=O)SCCNC(=O)CCNC(=O)[C@H](O)C(C)(C)COP(=O)([O-])OP(=O)([O-])OC[C@H]1O[C@@H](N2C=NC3=C2N=CN=C3N)[C@H](O)[C@@H]1OP(=O)([O-])[O-].O=C([O-])CCC(=O)C(=O)[O-].O=O>>CCCCCCCCCCCCCCCCCCC(O)C(=O)SCCNC(=O)CCNC(=O)[C@H](O)C(C)(C)COP(=O)([O-])OP(=O)([O-])OC[C@H]1O[C@@H](N2C=NC3=C2N=CN=C3N)[C@H](O)[C@@H]1OP(=O)([O-])[O-].O=C([O-])CCC(=O)[O-].O=C=O
Status: approved, chemically balanced.

Enzymes curated in Swiss-Prot (4 proteins, 4 organisms):
- Homo sapiens (Human): PHYH, Phytanoyl-CoA dioxygenase, peroxisomal (O14832; physiological direction left-to-right; experimental; PMID:12031666)
- Bos taurus (Bovine): PHYH, Phytanoyl-CoA dioxygenase, peroxisomal (O18778; physiological direction left-to-right; by similarity)
- Mus musculus (Mouse): Phyh, Phytanoyl-CoA dioxygenase, peroxisomal (O35386; physiological direction left-to-right; by similarity)
- Rattus norvegicus (Rat): Phyh, Phytanoyl-CoA dioxygenase, peroxisomal (P57093; physiological direction left-to-right; by similarity)

Literature: PMID:12031666
